A compound

Properties
  Formula: C11H11N2OSR

Reactions
  (L-Tryptophyl)adenylate + Peptidyl-carrier protein <=> AMP + this compound (R12783, EC 6.2.1.73)
  ATP + L-Tryptophan + Peptidyl-carrier protein <=> AMP + Diphosphate + this compound (R12784, EC 6.2.1.73)

This compound is L-Tryptophyl-[peptidyl-carrier protein].
KEGG compound C22392
Also called: L-Tryptophyl-[pcp]

Comment
  Generic compound in reaction hierarchy
  R = PCP (peptidyl-carrier protein)

Cross-references
  PubChem: 497619752
